Sinigrin-6-phosphate + H2O <=> Allyl isothiocyanate + Sulfate + D-Glucose 6-phosphate
KEGG reaction R13792

## Equation
Sinigrin-6-phosphate + H2O <=> Allyl isothiocyanate + Sulfate + D-Glucose 6-phosphate

## Pathways
- Glucosinolate metabolism (map00966)
- Biosynthesis of secondary metabolites (map01110)

## Enzymes
- 6-phospho-beta-glucosidase (EC 3.2.1.86)

## Orthologs
- 6-phospho-beta-glucosidase (bglA, K01223): E. coli ascB, bglA, bglB

## Comment
- 6-phospho-beta-glucosidase

## References
- Watanabe H et al. Enzyme systems involved in glucosinolate metabolism in Companilactobacillus  farciminis KB1089. Sci Rep 11:23715 (2021) PMID:34887468
